Organisms with evidence: Glycine max, Populus trichocarpa, Arabidopsis thaliana, Nicotiana tabacum
Source: PlantCyc 17.0

Reactions in order:
1. UDP-α-D-glucose + H2O + 2 NAD+ => UDP-α-D-glucuronate + 2 NADH + 3 H+ (EC 1.1.1.22)
   enzyme: UDP-glucose dehydrogenase [Glycine max], gene not recorded; inhibited by UDP-α-D-glucuronate (competitive), UDP-α-D-xylose (competitive), p-chloromercuribenzoate, NADH (competitive); evidence: PMID 8938413. Note: UDP-glucoronate (UDP-GlcUA) is formed from UDP-glucose in a two-step reaction catalysed by UDP-D-glucose dehydrogenase. In plants UDP-GlcUA is the donor of D-glucuronosyl units for the synthesis of several types of structural polysaccharides, as well as being the precursor of other nucleotide sugars including UDP-galacturonic acid, UDP-xylose, UDP-arabinose and UDP-apiose, which are constituents of non-cellulosic polysaccharides and pectins. UDP-glucose dehydrogenase occurs widely in plants, especially in young and rapidly growing tissues. Kinetic studies of this enzyme purified from the cytosol of soybean Glycine max nodules showed that UDP-xylose is a potent inhibitor of UDP-glucose dehydrogenase and is suggested to be involved in the fine control of activity through feedback inhibition. A gene encoding a UDP-glucose dehydrogenase has been characterized in soybean but its relationship with this particular purified protein has not been demonstrated.
   enzyme: UDP-glucose dehydrogenase [Nicotiana tabacum], encoded by ADH2; evidence: PMID 15821883. Note: The Nicotiana tabacum ADH2 gene encodes a protein with dual activities: an UDP-glucose dehydrogenase and an alcohol dehydrogenase activity. The enzyme was both purified from 3 day-old xylogenic cultured tobacco cells and as a recombinant protein expressed in E.coli. The enzyme was shown to require NAD+ both in the presence of UDP-glucose and ethanol. The enzyme has a pI of 6.2.
2. UDP-α-D-glucuronate + H+ => UDP-α-D-xylose + CO2 (EC 4.1.1.35)
   enzyme: UDP-glucuronate decarboxylase//dTDP-glucose 4,6-dehydratase [Arabidopsis thaliana], encoded by AT3G62830
   enzyme: UDP-glucuronate decarboxylase [Arabidopsis thaliana], encoded by UXS3 (AT5G59290); evidence: PMID 12481102, 15655675. Note: The Nicotiana tabacum UXS3 gene encodes a protein (AtUXS3) with UDP-glucuronate decarboxylase activity, involved in the conversion of UDP-glucuronate into UDP-xylose. Unlike AtUXS1 and AtUXS2, this enzyme does not possess a hydrophobic N-terminal domain thought to anchor the protein in endomembranes; the C-terminus moiety of the protein supposedly faces the lumen of endomembrane compartments. AtUXS3 has a very high substrate specificity for UDP-GlcA. UDP-glucose, UDP-galactose, UDP-mannose, GDP-glucose, GDP-mannose and UDP-galacturonate were not used as substrates. This enzyme does not require exogenously added NAD+, although the cofactor is required for activity. Moreover, the addition of NADH, NADPH or NADP+ failed to inhibit the activity of AtUXS3. It is therefore thought that NAD+ is tightly bound to the protein. AtUXS3 has a broad pH range (pH 4.5 to 9.5) but is completely inactive at pH values below 3.2 (interestingly, at this pH, preincubation of the enzyme with NAD+ retains 60% of enzyme activity ). In addition, the enzyme also displays a broad temperature range: 22?C to 42?C. No activity was detected beyond 55?C.
   enzyme: UDP-glucuronate decarboxylase [Nicotiana tabacum], encoded by UDPGlcADCX1; evidence: PMID 15821883. Note: The Nicotiana tabacum UDPGlcADCX1 gene encodes a protein with UDP-glucuronate decarboxylase activity. The enzyme was both purified from 3 day-old xylogenic cultured tobacco cells and as a recombinant protein expressed in E.coli. The N-terminus of the protein contains the motif GXGXXG of the βαβα fold structure, a feature shared by the UDP-glucose dehydrogenases and alcohol dehydrogenases, which is associated with NAD(P) binding proteins.
   enzyme: UDP-glucuronate decarboxylase [Arabidopsis thaliana], encoded by UXS1 (AT3G53520); evidence: PMID 12481102. Note: The Nicotiana tabacum UXS1 gene encodes a protein (AtUXS1) with UDP-glucuronate decarboxylase activity, involved in the conversion of UDP-glucuronate (UDP-GlcA) into UDP-xylose (UDP-Xyl). This enzyme possesses a hydrophobic N-terminal domain thought to anchor the protein in endomembranes; the C-terminus moiety of the protein supposedly faces the lumen of endomembrane compartments. AtUXS1 has a very high substrate specificity for UDP-GlcA. UDP-glucose, UDP-galactose, UDP-mannose, GDP-glucose, GDP-mannose and UDP-galacturonate were not used as substrates. This enzyme does not require exogenously added NAD+, although the cofactor is required for activity. It is therefore thought that NAD+ is tightly bound to the protein.
   enzyme: UDP-glucuronate decarboxylase [Arabidopsis thaliana], gene not recorded; evidence: PMID 15655675, 12481102, 11554483. Note: The Arabidopsis thaliana UXS2 gene encodes a protein (AtUXS2) with UDP-glucuronate decarboxylase activity [PMID 12481102, 15655675], involved in the conversion of UDP-glucuronate into UDP-xylose. This enzyme possesses a hydrophobic N-terminal domain thought to anchor the protein in Golgi membranes; the C-terminus moiety of the protein supposedly faces the lumen of this endomembrane compartment. AtUXS2 has very high substrate specificity for UDP-GlcA. UDP-glucose, UDP-galactose, UDP-mannose, GDP-glucose, GDP-mannose and UDP-galacturonate were not used as substrates. This enzyme does not require exogenously added NAD+, although the cofactor is required for activity. Moreover, the addition of NADH, NADPH or NADP+ failed to inhibit the activity of AtUXS2. It is therefore thought that NAD+ is tightly bound to the protein. AtUXS2 has a broad pH range (pH 4.5 to 9.5) but is completely inactive at pH values below 3.2 (interestingly, at this pH, preincubation of the enzyme with NAD+ retains 60% of enzyme activity ). In addition, the enzyme also displays a broad temperature range with a maximum activity observed at 50?C.
   enzyme: UDP-D-xylose synthase [Petroselinum crispum], gene not recorded; inhibited by NADH, 2-sulfanylethan-1-ol, UDP, UTP, UDP-α-D-xylose, UDP-α-D-glucose; evidence: PMID 192551, 4333589. Note: An enzyme with UDP-D-apiose/UDP-D-xylose synthase activity (UDP-D-glucuronate decarboxylase) was isolated from cell suspension cultures of parsley (Petroselinum crispum) and shown to catalyse the decarboxylation of UDP-D-glucuronate to both UDP-D-apiose and UDP-D-xylose [PMID 195221, 4333589]. The enzyme was shown to be strongly inhibited by UDP and UDP-D-xylose. The enzyme is stable in the presence of DTT for about a month at -35ºC but loses about 50% of its activity at 2ºC after 96h. NH4 was shown to have inhibitory effects on apiose synthesis at pH 8.2 to 7.5 but stimulatory effects at pH 7.0 (whilst the ratio of apiose plus xylose remained constant).

Genes (5): ADH2, AT3G62830, UXS3, UDPGlcADCX1, UXS1

Pathway name: UDP-α-D-xylose biosynthesis

Identifier: PWY-4821
Pathway class: UDP-sugar Biosynthesis
Sub-pathways: UDP-α-D-glucuronate biosynthesis (from UDP-glucose)
Linked pathways: UDP-α-D-glucuronate -> UDP-α-D-glucuronate biosynthesis (from myo-inositol)
Expected taxonomic range: Embryophyta
References: PMID 16666144, 15821883, 15655675, 12481102, 192218, 8938413

Summary:
General Information: UDP-xylose (UDP-Xyl) is a nucleotide sugar involved in the synthesis of diverse plant cell wall hemicellulose (xyloglucan, xylan) and minor plant metabolites. Moreover, UDP-Xyl is required for the synthesis of glycoproteins, animal proteoglycans and fungal polysaccharides (for review see [PMID 12481102]). This Pathway in Plants: In plants, the biosynthesis of UDP-Xyl occurs both in the cytosol and in membrane-bound compartments. The major biosynthesis route occurs through the conversion of UDP-glucose (UDP-Glc). This conversion involves two enzymatic steps: the oxidation of UDP-Glc to UDP-glucuronate (UDP-GlcA) by a UDP-Glc dehydrogenase and the subsequent decarboxylation to UDP-Xyl by a UDP-GlcA decarboxylase. Regulation of these enzymes is important in understanding the partitioning of carbon into hemicellulose away from starch, sucrose and cellulose, which are irreversible processes. Biochemical evidence suggests that the timing of expression of UDP-Glc dehydrogenase and to some extent that of UDP-GlcA decarboxylase may control the flux of carbon into hemicellulose in vascular differentiating tissues. Key Notes on the Enzymes: In plants, two different types of UDP-Glc dehydrogenases have been identified so far: the first type, exemplified by the UDP-Glc dehydrogenase isolated from soybean nodules [PMID 8938413], has a unique catalytic activity towards UDP-Glc (EC 1.1.1.22); the second type exemplified by the mammalian-like tobacco dehydrogenase [PMID 15821883] has dual dehydrogenase activities towards UDP-Glc (EC 1.1.1.22) and ethanol (EC 1.1.1.1). Similarly, biochemical analysis of UDP-glucuronate decarboxylases suggests that this enzyme may come in different forms [PMID 15821883].
